Ortholog: U3 small nucleolar RNA-associated protein 24
KEGG ortholog K14566
Symbol: UTP24, FCF1

[Pathways]
Ribosome biogenesis in eukaryotes (map03008)

[Functional classification]
KEGG Orthology (KO) > Brite Hierarchies > Protein families: genetic information processing > Ribosome biogenesis
Ribosome biogenesis > Eukaryotic type > 90S particles > U3 small nucleolar RNA-associated proteins

[Genes in model organisms]
Homo sapiens (human): FCF1
Mus musculus (house mouse): Fcf1
Drosophila melanogaster (fruit fly): Bka
Caenorhabditis elegans (nematode): F30A10.9
Saccharomyces cerevisiae (budding yeast): FCF1
Arabidopsis thaliana (thale cress): AT1G26530, AT2G46230
Rattus norvegicus (rat): Fcf1
Danio rerio (zebrafish): fcf1
Schizosaccharomyces pombe (fission yeast): utp24
Oryza sativa japonica (Japanese rice): 4340192

[Cross-references]
COG: COG1412

[References]
Bleichert F et al. The PINc domain protein Utp24, a putative nuclease, is required for the early cleavage steps in 18S rRNA maturation. Proc Natl Acad Sci U S A 103:9464-9 (2006) doi:10.1073/pnas.0603673103
Rempola B et al. Fcf1p and Fcf2p are novel nucleolar Saccharomyces cerevisiae proteins involved in pre-rRNA processing. Biochem Biophys Res Commun 346:546-54 (2006) doi:10.1016/j.bbrc.2006.05.140
